Organism: Homo sapiens
Source: OmniPath curated transcription factor targets (part 2 of 3)

Targets, with the resources that list them, continued:
- HLA-E: CollecTRI, DoRothEA, ExTRI, SIGNOR, TRRUST; PMID 17637797, 8206526
- UBAP2L: ENCODE-proximal
- TM4SF5: ENCODE-distal
- NID1: CollecTRI, DoRothEA, DoRothEA-A, HOCOMOCO, HTRI, HTRIdb, RegNetwork, TRED; PMID 12695333
- HNRNPR: ENCODE-distal, ENCODE-proximal
- SNRPD1: ENCODE-proximal
- SLC9A3: HTRIdb; PMID 18414489
- PRMT1: CollecTRI, ENCODE-distal, ExTRI; PMID 22315222
- MAGEA2B: ENCODE-distal
- PLEC: DoRothEA, ENCODE-proximal, HOCOMOCO, JASPAR, ReMap
- MRPS18B: ENCODE-proximal
- ACE: CollecTRI, DoRothEA, DoRothEA-A, HTRI, HTRIdb, RegNetwork, TRED; PMID 12695333
- RPLP0: ENCODE-proximal
- CD7: ENCODE-distal, ENCODE-proximal
- WDR74: ENCODE-proximal
- DNAJC30: ENCODE-distal
- ARHGEF25: ENCODE-distal
- PPID (peptidylprolyl isomerase D): CollecTRI, DoRothEA, DoRothEA-A, HTRI, HTRIdb, RegNetwork, TFactS, TRED; PMID 11085504, 12695333
- AKR1A1: CollecTRI, DoRothEA, DoRothEA-A, ENCODE-proximal, HOCOMOCO, HTRI, HTRIdb, JASPAR, RegNetwork, TRED; PMID 12695333
- RPS18 (ribosomal protein S18): CollecTRI, ENCODE-proximal, TFactS; PMID 11085504
- RPS11: ENCODE-proximal
- SYNGR2: CollecTRI, DoRothEA, DoRothEA-A, HTRI, HTRIdb, RegNetwork, TRED; PMID 12695333
- SLC25A28: CollecTRI, DoRothEA, DoRothEA-A, HTRI, HTRIdb, RegNetwork, TRED; PMID 12747840
- PDE4DIP (phosphodiesterase 4D interacting protein): ENCODE-proximal
- RPL18: DoRothEA, ENCODE-proximal, RegNetwork, TRED
- CPVL: ENCODE-distal
- HNRNPH3: ENCODE-proximal
- FOSL1: ARACNe-GTEx, CollecTRI, DoRothEA, DoRothEA-A, HTRI, HTRIdb, RegNetwork, TRED; PMID 12695333
- UBE2D3: DoRothEA, ENCODE-proximal, ReMap, RegNetwork, TRED
- TGM1: HTRIdb; PMID 18414489
- CREBBP: CollecTRI, DoRothEA, TRRUST; PMID 12776737
- NFATC1: HTRIdb; PMID 18414489
- BAGE: ENCODE-proximal
- QKI: ENCODE-distal
- AIRIM: ENCODE-proximal
- BCL2L11: CollecTRI, ENCODE-proximal, ExTRI, GEREDB; PMID 16169462, 21899728
- POLR3E: ENCODE-proximal
- ARSB: CollecTRI, DoRothEA, DoRothEA-A, HTRI, HTRIdb, RegNetwork, TRED; PMID 12695333
- RPL10: CollecTRI, DoRothEA, DoRothEA-A, ENCODE-proximal, HOCOMOCO, HTRI, HTRIdb, JASPAR, RegNetwork, TFactS, TRED; PMID 11085504, 12695333
- TRPC4AP: CollecTRI, ENCODE-proximal, ExTRI; PMID 20551172
- SELL: ENCODE-distal
- THBS2: ENCODE-proximal, HTRIdb; PMID 18414489
- ZNFX1: ENCODE-proximal
- IER2: DoRothEA, HTRIdb, ReMap, RegNetwork, TRED; PMID 18414489
- RAMP3: HTRIdb; PMID 18414489
- CHRNB1: CollecTRI, DoRothEA, DoRothEA-A, HTRI, HTRIdb, RegNetwork, TRED; PMID 12695333
- LRRC32 (leucine rich repeat containing 32): ENCODE-distal
- DCK: CollecTRI, DoRothEA, DoRothEA-A, HTRI, HTRIdb, RegNetwork, TRED; PMID 12695333
- TMEM186: ENCODE-proximal
- ZFP36L1: ARACNe-GTEx, CollecTRI, DoRothEA, DoRothEA-A, HTRI, HTRIdb, ReMap, RegNetwork, TFactS, TRED; PMID 12747840
- MYO19: ENCODE-proximal
- ENO1: CollecTRI, DoRothEA, DoRothEA-A, ENCODE-proximal, HOCOMOCO, HTRI, HTRIdb, JASPAR, RegNetwork, SIGNOR, TFactS, TRED; PMID 10823814, 11085504, 12695333, 1451920411085504, 1451920411983916
- SUMO1P1: ENCODE-proximal
- SYNGR4 (synaptogyrin 4): ENCODE-proximal
- NEDD8: ENCODE-proximal
- SULT2A1 (sulfotransferase family 2A member 1): ENCODE-distal
- MKRN4P: CollecTRI, DoRothEA, HTRI, HTRIdb; PMID 12695333
- CSAG1: ENCODE-distal
- INHBE: ENCODE-proximal
- PAK1IP1: ENCODE-proximal
- KIAA0930: ENCODE-distal
- SLCO4A1: ENCODE-distal
- TRUB2: ENCODE-proximal
- HNMT: ENCODE-distal
- PPM1D (protein phosphatase, Mg2+/Mn2+ dependent 1D): ENCODE-proximal
- KRT5: ENCODE-distal
- RPL3: CollecTRI, DoRothEA, DoRothEA-A, HTRI, HTRIdb, IntAct, TFactS; PMID 11983916, 12747840, 14519204
- GPR132: ENCODE-distal
- ADCY9: CollecTRI, DoRothEA, DoRothEA-A, HTRI, HTRIdb, RegNetwork, TRED; PMID 12747840
- EDN1 (endothelin 1): ENCODE-distal
- URB1: ENCODE-proximal
- UBAC1: DoRothEA, ENCODE-distal, ReMap
- CASP8: CollecTRI, DoRothEA, DoRothEA-A, GEREDB, HTRI, HTRIdb, RegNetwork, TRED; PMID 12695333, 15367674
- EPS8L2: ENCODE-distal
- CA5A: ENCODE-distal
- RIDA: CollecTRI, DoRothEA, DoRothEA-A, ENCODE-proximal, HTRI, HTRIdb, RegNetwork, TRED; PMID 12695333
- NUP205: ENCODE-proximal
- ZNF276: HTRIdb; PMID 18414489
- ANP32B (acidic nuclear phosphoprotein 32 family member B): DoRothEA, ENCODE-proximal, ReMap
- TFB2M: ENCODE-proximal
- SLC67A1-AS: HTRIdb; PMID 18414489
- NACA2: ENCODE-proximal
- S1PR1: CollecTRI, DoRothEA, HTRI, HTRIdb; PMID 12695333
- BAGE5: ENCODE-proximal
- ECE2: ENCODE-proximal
- GEMIN7: ENCODE-proximal
- MDN1: ENCODE-proximal
- CDK4: CollecTRI, DoRothEA, DoRothEA-A, ENCODE-proximal, ExTRI, FANTOM4, HTRI, HTRIdb, IntAct, KEGG, PAZAR, Pavlidis2021, RegNetwork, SIGNOR, TFactS, TRED, TRRUST; PMID 10688915, 11983916, 12835716, 14519204, 15208653, 17728244, 18414489, 21384303 and 2 more
- ICAM5: ENCODE-distal
- AIMP2: CollecTRI, DoRothEA, ENCODE-proximal, JASPAR, RegNetwork, TFactS, TRED; PMID 11085504
- CAMKMT: ENCODE-proximal
- MTRNR2L4: ENCODE-distal
- CSTB: CollecTRI, DoRothEA, DoRothEA-A, HTRI, HTRIdb, RegNetwork, TRED; PMID 12695333
- VPS52: ENCODE-proximal
- ITGA6 (integrin subunit alpha 6): CollecTRI, DoRothEA, DoRothEA-A, GEREDB, HTRI, HTRIdb, RegNetwork, TRED; PMID 11318876, 12695333
- RBM39: CollecTRI, DoRothEA, DoRothEA-A, ENCODE-proximal, HTRI, HTRIdb, RegNetwork, TRED; PMID 12747840
- GET4: ENCODE-proximal
- C6orf52: ENCODE-proximal
- TUT1: ENCODE-proximal
- CDH4 (cadherin 4): DoRothEA, HTRIdb, ReMap; PMID 18414489
- RAD1: ENCODE-proximal
- HLA-C: CollecTRI, DoRothEA, SIGNOR, TRRUST; PMID 8206526
- NDRG1: CollecTRI, DoRothEA, ExTRI, GEREDB, NTNU.Curated, RegNetwork, TRED, TRRUST; PMID 10381566, 11936845, 18455888, 21976667
- HECTD4: CollecTRI, SIGNOR; PMID 32814769
- SNX8: DoRothEA, ENCODE-proximal, ReMap
- HOXD3: CollecTRI, DoRothEA, DoRothEA-A, HTRI, HTRIdb, RegNetwork, TRED; PMID 12747840
- LTA4H: CollecTRI, DoRothEA, DoRothEA-A, HTRI, HTRIdb, RegNetwork, TFactS, TRED; PMID 12747840, 12808131
- CUL1: CollecTRI, ExTRI, SIGNOR; PMID 10970882, 12835716
- GNB1L: ENCODE-proximal
- SDF2L1: ENCODE-proximal
- PREPL: ENCODE-proximal
- SERPINA1: ENCODE-distal
- GABPB1: ENCODE-proximal
- NOP56: ARACNe-GTEx, CollecTRI, DoRothEA, ENCODE-proximal, TFactS; PMID 11983916
- SUPV3L1: ENCODE-proximal
- TMEM160: HTRIdb; PMID 18414489
- SRSF7: DoRothEA, ENCODE-proximal, RegNetwork, TRED
- SPAG5: DoRothEA, HTRIdb, RegNetwork, TRED; PMID 18414489
- TYMS: CollecTRI, DoRothEA, DoRothEA-A, HTRI, HTRIdb, RegNetwork, SIGNOR, TFactS, TRED; PMID 12747840, 18677108
- DLEU1: CollecTRI, DoRothEA, DoRothEA-A, HTRI, HTRIdb, ReMap, TFactS; PMID 12747840, 12808131
- ASS1: CollecTRI, DoRothEA, ReMap, TRRUST; PMID 19934275
- BRCA2: CollecTRI, DoRothEA, DoRothEA-A, HTRI, HTRIdb, RegNetwork, TRED; PMID 12695333
- THAP4: HTRIdb; PMID 18414489
- OSGEP: ENCODE-proximal
- HLA-G (major histocompatibility complex, class I, G): CollecTRI, DoRothEA, SIGNOR, TRRUST; PMID 8206526
- SGTA: ENCODE-proximal
- RPL13: CollecTRI, DoRothEA, ENCODE-proximal, HOCOMOCO, RegNetwork, TFactS, TRED; PMID 11085504
- ELK1: CollecTRI, DoRothEA, DoRothEA-A, HTRI, HTRIdb, RegNetwork, TRED; PMID 12695333
- RPS24: ENCODE-proximal
- THAP5: ENCODE-proximal
- ETS2 (ETS proto-oncogene 2, transcription factor): ARACNe-GTEx, CollecTRI, DoRothEA, DoRothEA-A, ExTRI, HTRI, HTRIdb, JASPAR, RegNetwork, TRED; PMID 12695333, 18586674
- NKAIN1: HTRIdb; PMID 18414489
- KPNB1 (karyopherin subunit beta 1): ENCODE-distal, ENCODE-proximal, HTRIdb; PMID 18414489
- CLTC: ENCODE-distal, ENCODE-proximal
- TSPAN4 (tetraspanin 4): ENCODE-proximal
- BKGD: ENCODE-proximal
- PSEN2 (presenilin 2): CollecTRI, DoRothEA, DoRothEA-A, HTRI, HTRIdb, RegNetwork, TRED; PMID 12695333, 18414489
- CUL4A (cullin 4A): HTRIdb; PMID 18414489
- AMD1: CollecTRI, DoRothEA, DoRothEA-A, HTRI, HTRIdb, RegNetwork, TRED; PMID 12695333
- MGST2: ENCODE-distal
- ICAM4 (intercellular adhesion molecule 4 (Landsteiner-Wiener blood group)): ENCODE-distal, ENCODE-proximal
- SCAND3: ENCODE-distal
- AP1G2: ENCODE-distal
- ASPSCR1: DoRothEA, ENCODE-distal, ReMap
- LCN15: ENCODE-distal
- HEATR1: ENCODE-proximal
- NSUN2: ENCODE-proximal
- EEF1AKMT3: ENCODE-proximal
- NOM1 (nucleolar protein with MIF4G domain 1): ENCODE-proximal
- RANBP1: CollecTRI, ENCODE-proximal, TFactS; PMID 11085504
- PRKDC: CollecTRI, DoRothEA, DoRothEA-A, HTRI, HTRIdb, ReMap, RegNetwork, TRED; PMID 12695333
- DPAGT1: DoRothEA, ENCODE-proximal, RegNetwork, TRED
- MANEAL: ENCODE-distal
- ABCF1: ENCODE-proximal
- KRT6C: ENCODE-distal
- TRAPPC6B: ENCODE-proximal
- FGFR4: CollecTRI, DoRothEA, DoRothEA-A, HTRI, HTRIdb, RegNetwork, TRED; PMID 12695333
- FOXA1: ENCODE-proximal
- USPL1: DoRothEA, ENCODE-proximal, RegNetwork, TRED
- NOTUM: ENCODE-distal
- PSMC5: DoRothEA, ENCODE-proximal, RegNetwork, TRED
- GNGT2: ENCODE-distal
- MELTF: CollecTRI, DoRothEA, DoRothEA-A, HTRI, HTRIdb, RegNetwork, TRED; PMID 12695333
- NOLC1: ENCODE-proximal, HTRIdb; PMID 18414489
- UTP11: ENCODE-proximal
- PIWIL4: ENCODE-proximal
- ZSCAN9: CollecTRI, DoRothEA, DoRothEA-A, HTRI, HTRIdb, RegNetwork, TRED; PMID 12747840
- CCDC9: ENCODE-proximal
- MRPS23: ENCODE-proximal, HTRIdb; PMID 18414489
- NOL10: ENCODE-proximal
- NOL8: ENCODE-proximal
- ATL3: ENCODE-proximal
- POLR3A: ENCODE-proximal
- RIOK1: ENCODE-proximal
- ACADM: CollecTRI, DoRothEA, DoRothEA-A, HTRI, HTRIdb, RegNetwork, TRED; PMID 12695333
- TFAP4 (transcription factor AP-4): CollecTRI, DoRothEA, KEGG, ReMap, TRRUST; PMID 19270520
- EIF2B3: ENCODE-proximal
- SNX1: CollecTRI, DoRothEA, HTRI, HTRIdb; PMID 12695333
- ST3GAL1: CollecTRI, DoRothEA, ReMap, SIGNOR, TRRUST; PMID 22547830
- ALDOC: ENCODE-distal
- TMEM248: ENCODE-proximal
- PPAN: ENCODE-proximal
- ITIH2: ENCODE-distal
- NR1D1: CollecTRI, DoRothEA, DoRothEA-A, ENCODE-proximal, HTRI, HTRIdb, RegNetwork, TRED; PMID 12695333
- TRAPPC4: ENCODE-proximal
- DANCR: ENCODE-proximal
- MAN2A2: CollecTRI, DoRothEA, DoRothEA-A, HOCOMOCO, HTRI, HTRIdb, RegNetwork, TRED; PMID 12695333
- ACAP1: ENCODE-distal
- DDX1: DoRothEA, ENCODE-proximal, RegNetwork, TRED
- THRAP3: CollecTRI, DoRothEA, DoRothEA-A, HTRI, HTRIdb, RegNetwork, TFactS, TRED; PMID 12747840, 12808131
- RPS6: CollecTRI, DoRothEA, DoRothEA-A, ENCODE-proximal, HTRI, HTRIdb, RegNetwork, TRED; PMID 12695333
- MGST1: CollecTRI, DoRothEA, DoRothEA-A, HTRI, HTRIdb, RegNetwork, TFactS, TRED; PMID 11983916, 12695333, 14519204
- PPIL2: ENCODE-proximal
- CSTF1: ENCODE-proximal
- STARD7: HTRIdb; PMID 18414489
- MRRF: ENCODE-proximal
- NOP58 (NOP58 ribonucleoprotein): ENCODE-proximal
- PRKAR1B: DoRothEA, ENCODE-proximal, HOCOMOCO, JASPAR, ReMap
- FAM78A: DoRothEA, ENCODE-proximal, HOCOMOCO, ReMap
- NXF1: HTRIdb; PMID 18414489
- MTERF1: CollecTRI, DoRothEA, DoRothEA-A, HTRI, HTRIdb, RegNetwork, TRED; PMID 12747840
- RASAL3: ENCODE-distal
- CD33: CollecTRI, DoRothEA, TRRUST; PMID 19259613
- ZNF331: ENCODE-proximal
- ACHE: CollecTRI, DoRothEA, ExTRI, HTRIdb, RegNetwork, TRED; PMID 10500217, 18413597, 18414489
- SHMT2: CollecTRI, SIGNOR; PMID 18628958
- CD19: ENCODE-distal
- IMP3: ENCODE-proximal
- RBM8A: CollecTRI, DoRothEA, DoRothEA-A, HTRI, HTRIdb, RegNetwork, TRED; PMID 12747840, 18414489
- CXCL16: ENCODE-distal
- FAH: CollecTRI, DoRothEA, DoRothEA-A, HTRI, HTRIdb, RegNetwork, TRED; PMID 12695333
- CCL14: CollecTRI, DoRothEA, ENCODE-distal, HTRI, HTRIdb; PMID 12695333
- IER3: ARACNe-GTEx, CollecTRI, DoRothEA, DoRothEA-A, ExTRI, HTRI, HTRIdb, NTNU.Curated, TRRUST; PMID 12360408
- PNPO: ENCODE-proximal
- HLA-F: CollecTRI, DoRothEA, RegNetwork, SIGNOR, TRED, TRRUST; PMID 8206526
- RTL10: ENCODE-proximal
- CCDC38: HTRIdb; PMID 18414489
- HMOX1: ARACNe-GTEx, CollecTRI, DoRothEA, DoRothEA-A, ExTRI, HTRI, HTRIdb, NTNU.Curated, RegNetwork, TRED; PMID 10600159, 12695333
- TNFRSF9: ENCODE-distal
- RPS25: DoRothEA, ENCODE-proximal, RegNetwork, TRED
- DNAJB9: ENCODE-proximal
- FN1: CollecTRI, DoRothEA, ENCODE-distal, ExTRI, NTNU.Curated, TFactS; PMID 10421838, 11896591, 14519204, 8376401
- ZNF239: ENCODE-proximal
- MAN1B1: ENCODE-proximal
- EEF1B2: ENCODE-proximal
- RNASEH2A: ENCODE-distal, HTRIdb; PMID 18414489
- PIM1: ENCODE-distal
- PDGFRB (platelet derived growth factor receptor beta): CollecTRI, ENCODE-distal, ExTRI, NTNU.Curated; PMID 15226411, 18697203
- RPL21: CollecTRI, ENCODE-proximal, GEREDB, TFactS; PMID 11085504, 16770008
- GATA1: CollecTRI, DoRothEA, TRRUST; PMID 18838534
- NOP53: ENCODE-distal
- TMEM97: HTRIdb; PMID 18414489
- BBC3: CollecTRI, DoRothEA, DoRothEA-A, ExTRI, GEREDB, HTRI, HTRIdb, ReMap, RegNetwork, TRED; PMID 12384701, 12695333, 19815507, 20145032, 21835778
- EIF5A: ENCODE-proximal
- USP36 (ubiquitin specific peptidase 36): ENCODE-proximal
- PRMT5: ENCODE-proximal
- LAMB2: CollecTRI, DoRothEA, DoRothEA-A, HTRI, HTRIdb, RegNetwork, TRED; PMID 12695333
- MORN2: ENCODE-distal
- MYL11: ENCODE-distal
- SHMT1: CollecTRI, DoRothEA, DoRothEA-A, RegNetwork, SIGNOR, TRED, TRRUST; PMID 12138190, 18628958
- HYAL1: ENCODE-distal
- FPGS: CollecTRI, DoRothEA, DoRothEA-A, HTRI, HTRIdb, RegNetwork, TRED; PMID 12695333
- HPD: ENCODE-proximal
- EIF3B: CollecTRI, DoRothEA, ENCODE-proximal, TFactS; PMID 11983916
- LAIR2: CollecTRI, DoRothEA, DoRothEA-A, HTRI, HTRIdb, RegNetwork, TRED; PMID 12747840
- VAMP2: CollecTRI, DoRothEA, DoRothEA-A, HTRI, HTRIdb, RegNetwork, TRED; PMID 12695333
- AHNAK: DoRothEA, HTRIdb, ReMap; PMID 18414489
- MSLNL: ENCODE-proximal
- RBBP4: CollecTRI, DoRothEA, DoRothEA-A, HTRI, HTRIdb, RegNetwork, TRED; PMID 12747840
- SAMSN1 (SAM domain, SH3 domain and nuclear localization signals 1): ENCODE-distal
- PDE9A: ENCODE-proximal
- TCIRG1 (T cell immune regulator 1, ATPase H+ transporting V0 subunit a3): CollecTRI, DoRothEA, DoRothEA-A, HTRI, HTRIdb, RegNetwork, TRED; PMID 12695333
- CROCCP2: ENCODE-proximal
- SCAF11: ENCODE-proximal
- RBBP8NL: ENCODE-proximal
- IGF2: CollecTRI, ENCODE-proximal, ExTRI, GEREDB; PMID 15355996, 16707459
- PRKCB: ENCODE-distal
- CCNE1: CollecTRI, DoRothEA, ExTRI, GEREDB, SIGNOR, TFactS, TRRUST; PMID 11509615, 11983916, 14519204, 18802399, 20607601, 22583478, 9188852
- OSBPL10: ENCODE-distal
- CCT2: ENCODE-proximal
- ID1: CollecTRI, ENCODE-proximal, ExTRI, NTNU.Curated; PMID 20388787
- PRICKLE2: ENCODE-proximal
- GDI2: ENCODE-proximal
- LGR5: ENCODE-distal
- AJUBA: ENCODE-proximal
- TAF4B: CollecTRI, ENCODE-proximal, ExTRI, GEREDB; PMID 19020761
- TGIF2: ENCODE-proximal
- RBM28: ENCODE-proximal
- LTB: CollecTRI, DoRothEA, DoRothEA-A, HTRI, HTRIdb, RegNetwork, TRED; PMID 12695333
- AGPS: DoRothEA, HTRIdb, RegNetwork, TRED; PMID 18414489
- MBD1: CollecTRI, DoRothEA, DoRothEA-A, HTRI, HTRIdb, RegNetwork, TRED; PMID 12747840
- DKK1: CollecTRI, DoRothEA, ExTRI, SIGNOR, TRRUST; PMID 17485441, 17964517, 20697356
- RBM15: ENCODE-proximal
- MRTO4: ENCODE-proximal
- MYEOV: DoRothEA, ENCODE-distal, ReMap
- BCAS3: DoRothEA, ENCODE-proximal, ReMap
- SULF2: DoRothEA, ENCODE-proximal, ReMap
- PTEN: CollecTRI, DoRothEA, DoRothEA-A, ExTRI, GEREDB, HTRI, HTRIdb, RegNetwork, TRED; PMID 12695333, 19578399, 23135913
- DARS2: ENCODE-proximal
- SPATA3: ENCODE-proximal
- TFRC: CollecTRI, DoRothEA, DoRothEA-A, ExTRI, GEREDB, HTRI, HTRIdb, RegNetwork, TFactS, TRED, TRRUST; PMID 12695333, 14519204, 16466700, 20631077, 3302722
- SLC25A3 (solute carrier family 25 member 3): CollecTRI, DoRothEA, DoRothEA-A, HTRI, HTRIdb, RegNetwork, TFactS, TRED; PMID 12747840
- CCND1: CollecTRI, DoRothEA, DoRothEA-A, ExTRI, GOA, HTRI, HTRIdb, KEGG, NTNU.Curated, Pavlidis2021, ReMap, SIGNOR, TFactS, TRRUST; PMID 11085504, 12835716, 14757441, 17881732, 18806825, 18809243, 19086036, 19698176 and 5 more
- HIRA: DoRothEA, ENCODE-proximal, ReMap
- TUBB1: ENCODE-distal
- PLEKHO1: HTRIdb; PMID 18414489
- GPRC5C: ENCODE-distal
- CASQ1: ENCODE-proximal
- SPHK2: ENCODE-proximal
- MAT2A: ARACNe-GTEx, DoRothEA, ENCODE-proximal, HTRIdb, RegNetwork, TRED; PMID 18414489
- TBL1X (transducin beta like 1 X-linked): ENCODE-proximal
- EEF1A2: ENCODE-proximal
- PDCD1: ENCODE-proximal
- MPO: CollecTRI, DoRothEA, DoRothEA-A, HTRI, HTRIdb, RegNetwork, TRED; PMID 12695333
- CXCR4: CollecTRI, DoRothEA, ENCODE-distal, ExTRI, GEREDB, NTNU.Curated, RegNetwork, TRED, TRRUST; PMID 10229837, 11145693
- DOCK10: ENCODE-distal
- TRIM73: ENCODE-distal
- PCDHB5: ENCODE-distal
- IL17REL: ENCODE-proximal
- CLCN6 (Cl-/H+ antiporter 6): CollecTRI, DoRothEA, DoRothEA-A, HTRI, HTRIdb, RegNetwork, TRED; PMID 12695333
- DFFA: CollecTRI, DoRothEA, DoRothEA-A, ExTRI, HTRI, HTRIdb, NTNU.Curated, RegNetwork, TRED; PMID 12747840, 18500556
- SLC7A5 (solute carrier family 7 member 5): HTRIdb; PMID 18414489
- MRPL48 (mitochondrial ribosomal protein L48): ENCODE-proximal
- GRHL3: ENCODE-distal
- BCL3: ARACNe-GTEx, CollecTRI, DoRothEA, DoRothEA-A, HTRI, HTRIdb, RegNetwork, TRED; PMID 12695333
- ACO2: CollecTRI, DoRothEA, DoRothEA-A, HTRI, HTRIdb, RegNetwork, TRED; PMID 12695333
- RPL9P8: CollecTRI, DoRothEA, ENCODE-proximal, RegNetwork, TFactS, TRED; PMID 11085504
- LRSAM1 (leucine rich repeat and sterile alpha motif containing 1): ENCODE-proximal
- TANGO2: ENCODE-proximal
- EPOR: HTRIdb; PMID 18414489
- TP53 (tumor protein p53): CollecTRI, DoRothEA, ExTRI, GOA, Pavlidis2021, RegNetwork, TFactS, TRED, TRRUST; PMID 10348347, 10656696, 10962037, 11781835, 11789587, 14519204, 15780936, 16112647 and 6 more
- ADAMTS16: ENCODE-distal
- IRF9: HTRIdb; PMID 18414489
- FMR1: CollecTRI, DoRothEA, ExTRI, TRRUST; PMID 15175277, 9328468
- BMP4: CollecTRI, DoRothEA, DoRothEA-A, HTRI, HTRIdb, RegNetwork, TRED; PMID 12695333
- TFAM: CollecTRI, DoRothEA, ExTRI, IntAct, Pavlidis2021, TRRUST; PMID 15988031, 24360282
- E2F1: CollecTRI, DoRothEA, DoRothEA-A, ExTRI, HTRI, HTRIdb, RegNetwork, TFactS, TRED; PMID 12695333, 19603422
- PPAT: CollecTRI, DoRothEA, DoRothEA-A, ENCODE-proximal, HTRI, HTRIdb, Pavlidis2021, RegNetwork, SIGNOR, TFactS, TRED; PMID 12695333, 14519204, 18628958
- AMPD2: CollecTRI, DoRothEA, DoRothEA-A, ENCODE-proximal, HOCOMOCO, HTRI, HTRIdb, JASPAR, RegNetwork, TRED; PMID 12695333
- GART: CollecTRI, ENCODE-proximal, Pavlidis2021; PMID 18628958
- RRP1B: ENCODE-proximal
- WDR90 (WD repeat domain 90): HTRIdb; PMID 18414489
- AMPD3: CollecTRI, DoRothEA, DoRothEA-A, HTRI, HTRIdb, ReMap, RegNetwork, TRED; PMID 12695333
- UBAP2: ENCODE-proximal
- ZC3H10: ENCODE-proximal
- LDHAL6A: KEGG
- CLUL1: CollecTRI, DoRothEA, DoRothEA-A, HTRI, HTRIdb, RegNetwork, TRED; PMID 12747840
- RNPS1: ENCODE-proximal
- RPL7L1: ENCODE-proximal
- CTNNA1 (catenin alpha 1): DoRothEA, ENCODE-distal, ReMap
- DDX21: ENCODE-proximal
- SQSTM1: CollecTRI, DoRothEA, DoRothEA-A, HTRI, HTRIdb, ReMap, RegNetwork, TRED; PMID 12695333
- UCN3: ENCODE-proximal
- USP49: HTRIdb; PMID 18414489
- CDC25A: CollecTRI, DoRothEA, DoRothEA-A, DoRothEA-reviews, ExTRI, RegNetwork, SIGNOR, TRED; PMID 10205150, 11154267, 15677471, 17671423, 8994810, 9371770, 14519204
- ZNF3: ENCODE-proximal
- GALR1: ENCODE-proximal
- TAF5L: ENCODE-proximal
- NDUFAF5: ENCODE-proximal
- NCBP2: DoRothEA, ENCODE-proximal, RegNetwork, TRED
- ZNF571: HTRIdb; PMID 18414489
- ANOS1: ENCODE-distal
- TNFRSF10B (TNF receptor superfamily member 10b): CollecTRI, DoRothEA, TRRUST; PMID 15144957
- ARHGAP39: ENCODE-proximal
- GGTLC2: ENCODE-distal
- RFC2: CollecTRI, DoRothEA, DoRothEA-A, HTRI, HTRIdb, RegNetwork, TFactS, TRED; PMID 12747840
- TKT: CollecTRI, DoRothEA, ExTRI, HTRIdb, ReMap; PMID 8788173, 9212167, 18414489
- USP20: ENCODE-distal
- SIRT1: CollecTRI, DoRothEA, DoRothEA-A, HTRI, HTRIdb, RegNetwork, TRED; PMID 12695333
- MPHOSPH6: DoRothEA, ENCODE-distal, RegNetwork, TRED
- DNAAF5: DoRothEA, ENCODE-proximal, JASPAR, ReMap
- ENTPD7: CollecTRI, DoRothEA, DoRothEA-A, HTRI, HTRIdb, RegNetwork, TRED; PMID 12747840
- CYP24A1: ENCODE-proximal
- PRAME: ENCODE-proximal
- NCKAP1: KEGG
- PTGS1: ENCODE-distal
- LBR (lamin B receptor): CollecTRI, DoRothEA, DoRothEA-A, HTRI, HTRIdb, RegNetwork, TRED; PMID 12695333
- ZNF605: ENCODE-proximal
- ZNF280D: ENCODE-distal
- PDHA1: CollecTRI, DoRothEA, DoRothEA-A, HTRI, HTRIdb, RegNetwork, TRED; PMID 12695333
- ICAM2: ENCODE-proximal
- ELOVL2: ENCODE-distal
- ACTG1: CollecTRI, DoRothEA, DoRothEA-A, HTRI, HTRIdb, RegNetwork, TRED; PMID 12695333
- USP39: HTRIdb; PMID 18414489
- SMIM12: ENCODE-proximal
- HNRNPF: ARACNe-GTEx, DoRothEA, ENCODE-proximal, ReMap
- PPP1R3E: ENCODE-proximal
- AHCY: ENCODE-proximal
- URB1-DT: ENCODE-proximal
- ETV4: ENCODE-distal
- PPRC1: ENCODE-proximal
- RPL14: ENCODE-proximal
- BRCA1: CollecTRI, DoRothEA, ENCODE-distal, ExTRI, IntAct, TFactS; PMID 10375022, 11916966, 11983916, 12032322, 12646176, 19882681, 20940401, 21668996
- FABP1 (fatty acid binding protein 1): ENCODE-distal
- ATP1A2: CollecTRI, DoRothEA, DoRothEA-A, HTRI, HTRIdb, RegNetwork, TRED; PMID 12695333
- NXT1: ARACNe-GTEx, CollecTRI, DoRothEA, DoRothEA-A, HTRI, HTRIdb, RegNetwork, TRED; PMID 12747840
- RPL22: CollecTRI, DoRothEA, DoRothEA-A, ENCODE-proximal, HTRI, HTRIdb, JASPAR, RegNetwork, TFactS, TRED; PMID 11085504, 12695333
- SFXN3: CollecTRI, DoRothEA, DoRothEA-A, HTRI, HTRIdb, RegNetwork, TRED; PMID 12747840
- KIF16B: HTRIdb; PMID 18414489
- ATF7: CollecTRI, DoRothEA, DoRothEA-A, HTRI, HTRIdb, RegNetwork, TRED; PMID 12695333
- EXOSC8: CollecTRI, DoRothEA, DoRothEA-A, HTRI, HTRIdb, TFactS; PMID 12747840
- CLN6: ENCODE-proximal
- IL13: CollecTRI, DoRothEA, DoRothEA-A, HTRI, HTRIdb, RegNetwork, TRED; PMID 12695333
- SGK1: CollecTRI, ENCODE-distal, GEREDB; PMID 20861224
- SART3: CollecTRI, DoRothEA, ExTRI, TRRUST; PMID 21447833, 23088399
- TRIM37: ENCODE-proximal
- TOP1MT: CollecTRI, DoRothEA, ExTRI, HOCOMOCO, JASPAR, TRRUST; PMID 21531700
- CTCFL (CCCTC-binding factor like): ENCODE-distal
- RAB37 (RAB37, member RAS oncogene family): ENCODE-proximal
- RIPOR3: ENCODE-distal
- KLF1: CollecTRI, DoRothEA, DoRothEA-A, ENCODE-distal, HTRI, HTRIdb, RegNetwork, TRED; PMID 12695333
- BZW1: CollecTRI, DoRothEA, HTRI, HTRIdb; PMID 12747840
- MYO16: ENCODE-distal
- CYSLTR1: ENCODE-distal
- PMS2: CollecTRI, ENCODE-proximal, GEREDB; PMID 12746474
- NRAS: CollecTRI, DoRothEA, DoRothEA-A, ENCODE-proximal, HTRI, HTRIdb, RegNetwork, TRED; PMID 12695333
- WDR4: ENCODE-proximal
- CPNE7: ENCODE-proximal
- ZFP36L2 (ZFP36 like 2 zinc finger CCCH-type): ARACNe-GTEx, DoRothEA, ENCODE-proximal, ReMap, RegNetwork, TRED
- VWA7: HTRIdb; PMID 18414489
- ARF4: CollecTRI, DoRothEA, DoRothEA-A, HTRI, HTRIdb, RegNetwork, TRED; PMID 12695333
- SMAP2 (small ArfGAP2): ENCODE-distal
- MID1IP1 (MID1 interacting protein 1): ENCODE-proximal
- UBE2V1 (ubiquitin conjugating enzyme E2 V1): ENCODE-proximal
- PRODH2: ENCODE-distal
- MEIS2: CollecTRI, DoRothEA, DoRothEA-A, HTRI, HTRIdb, RegNetwork, TRED; PMID 12747840
- EPN1: ENCODE-proximal
- TPD52L2: ENCODE-proximal
- PTPN7: ENCODE-distal
- CDKN2D: ENCODE-proximal
- NSD2: ENCODE-distal
- CD55: ENCODE-proximal
- CBFB: CollecTRI, DoRothEA, ExTRI, TRRUST; PMID 12496475, 9064279
- NADK2: ENCODE-proximal
- ZNF146 (zinc finger protein 146): CollecTRI, DoRothEA, DoRothEA-A, HTRI, HTRIdb, RegNetwork, TRED; PMID 12695333
- MYBL2: CollecTRI, DoRothEA, DoRothEA-A, HTRI, HTRIdb, RegNetwork, TRED; PMID 12695333
- CHTF18: ENCODE-proximal
- DDIT3: CollecTRI, DoRothEA, ExTRI, HTRI, HTRIdb, NTNU.Curated; PMID 15021909, 18483244
- DMAC2L: CollecTRI, DoRothEA, HTRI, HTRIdb, RegNetwork, TRED; PMID 12747840
- SEC23B: CollecTRI, DoRothEA, DoRothEA-A, HTRI, HTRIdb, RegNetwork, TRED; PMID 12747840
- PSAP: CollecTRI, DoRothEA, HTRI, HTRIdb, JASPAR; PMID 12695333
- ACOX1: CollecTRI, DoRothEA, DoRothEA-A, HTRI, HTRIdb, RegNetwork, TRED; PMID 12695333
- ATF4: CollecTRI, DoRothEA, DoRothEA-A, ENCODE-proximal, ExTRI, HTRI, HTRIdb, NTNU.Curated, RegNetwork, TRED; PMID 12695333, 23612979
- SLC33A2: ENCODE-proximal
- DHRS2: ENCODE-distal, ENCODE-proximal
- RASGRP1: ENCODE-distal
- PREX1: DoRothEA, ENCODE-proximal, HTRIdb, ReMap; PMID 18414489
- PEX14: CollecTRI, DoRothEA, DoRothEA-A, HTRI, HTRIdb, RegNetwork, TRED; PMID 12747840
- CEACAM1 (CEA cell adhesion molecule 1): ENCODE-distal
- FAM227B: ENCODE-proximal
- CORO1C: ARACNe-GTEx, DoRothEA, ENCODE-distal, ReMap
- RAMP2: ENCODE-distal
- H2AZ2: HTRIdb; PMID 18414489
- SLC7A5P2: ENCODE-proximal
- ANP32E: HTRIdb; PMID 18414489
- LAT: CollecTRI, ENCODE-distal, ExTRI, NTNU.Curated; PMID 22736142
- IRF4: CollecTRI, ENCODE-distal, ExTRI; PMID 21818355
- PRKCD: HTRIdb; PMID 18414489
- CENPP: ENCODE-proximal
- CUTA: ENCODE-proximal
- SLC25A32: ENCODE-proximal
- CDC34: CollecTRI, DoRothEA, TRRUST; PMID 21252116
- LRRC59: HTRIdb; PMID 18414489
- PMM2: ARACNe-GTEx, DoRothEA, ENCODE-proximal, RegNetwork, TRED
- FOXF1: ENCODE-distal
- SNRPF: HTRIdb; PMID 18414489
- RPS2: ENCODE-proximal
- SEMA4G: HTRIdb; PMID 18414489
- TXNRD2: DoRothEA, ENCODE-proximal, ReMap
- ASB16: CollecTRI, DoRothEA, HTRI, HTRIdb; PMID 12747840
- RPL23A: ENCODE-proximal
- ITGAL: ENCODE-distal
- CFLAR: CollecTRI, DoRothEA, ExTRI, GEREDB, IntAct, TRRUST; PMID 11896589, 15367674, 20348907, 22266862
- ABCB4 (ATP binding cassette subfamily B member 4): ENCODE-distal
- ADH6: ENCODE-distal
- CEP170B: ENCODE-proximal
- MRPL3 (mitochondrial ribosomal protein L3): ENCODE-proximal
- SOX12: DoRothEA, ENCODE-proximal, ReMap
- RPL23: CollecTRI, DoRothEA, ENCODE-proximal, IntAct, TFactS; PMID 11085504, 14519204
- CBS: CollecTRI, DoRothEA, DoRothEA-A, HOCOMOCO, HTRI, HTRIdb, RegNetwork, TRED; PMID 12695333
- RABGGTB: ENCODE-proximal
- PGAM4: KEGG
- ZNF304: CollecTRI, DoRothEA, DoRothEA-A, HTRI, HTRIdb, RegNetwork, TRED; PMID 12747840
- TMEM37: ENCODE-distal
- INSIG2: ENCODE-distal
- ICAM3 (intercellular adhesion molecule 3): ENCODE-proximal
- GNL3: ARACNe-GTEx, CollecTRI, DoRothEA, DoRothEA-A, ENCODE-proximal, HTRI, HTRIdb, RegNetwork, TFactS, TRED; PMID 12747840
- ITPR1: CollecTRI, DoRothEA, ENCODE-distal, ExTRI, ReMap; PMID 18413597
- UROD: CollecTRI, DoRothEA, DoRothEA-A, HTRI, HTRIdb, RegNetwork, TRED; PMID 12695333
- EGR3: ARACNe-GTEx, CollecTRI, DoRothEA, DoRothEA-A, HTRI, HTRIdb, RegNetwork, TRED; PMID 12695333
- HIF1A: ARACNe-GTEx, CollecTRI, DoRothEA, DoRothEA-A, ExTRI, HTRI, HTRIdb, NTNU.Curated, RegNetwork, TRED; PMID 12695333, 18632605
- SPRYD4: ENCODE-proximal
- EIF4E (eukaryotic translation initiation factor 4E): CollecTRI, DoRothEA, DoRothEA-A, DoRothEA-reviews, ExTRI, HTRI, HTRIdb, RegNetwork, TFactS, TRED; PMID 12695333, 14519204, 15094771, 16112647, 18593934, 22456335, 24814906, 8756633
- ETFB (electron transfer flavoprotein subunit beta): DoRothEA, ENCODE-distal, RegNetwork, TRED
- RBP4 (retinol binding protein 4): ENCODE-distal
- CD300C: ENCODE-proximal
- TMEM184A (transmembrane protein 184A): ENCODE-proximal
- ZNF593: DoRothEA, ENCODE-proximal, RegNetwork, TRED
- G6PC1: CollecTRI, ENCODE-distal, GEREDB; PMID 12480946

Transcription factor: MYC (MYC proto-oncogene, bHLH transcription factor)
